Streptomycin biosynthesis in Rothia mucilaginosa ATCC 25296
Subsystem of iRM23NL: Genome-scale metabolic model of Rothia mucilaginosa DSM20746 (BioModels MODEL2310240001), a genome-scale metabolic model of Rothia mucilaginosa ATCC 25296. It holds 1 reaction and 1 gene.

- D-Glucose 1-phosphate ⇌ D-Glucose 6-phosphate in the cytosol. Phosphoglucomutase (EC 5.4.2.2, 5.4.2.5, 5.4.2.8), encoded by glmM [ROTMU0001_RS04770].